Reaction: 3beta-hydroxy-9beta-pimara-7,15-diene-19,6beta-olide:NAD+ oxidoreductase
KEGG reaction R08916

Equation
3beta-Hydroxy-9beta-pimara-7,15-diene-19,6beta-olide + NAD+ <=> Momilactone A + NADH + H+

Compounds
* NAD+ (C00003, C21H28N7O14P2)
* NADH (C00004, C21H29N7O14P2)
* H+ (C00080, H)
* Momilactone A (C18015, C20H26O3)
* 3beta-Hydroxy-9beta-pimara-7,15-diene-19,6beta-olide (C18016, C20H28O3)

Substrate-product pairs
* NAD+ / NADH (RC00001)
* Momilactone A / 3beta-Hydroxy-9beta-pimara-7,15-diene-19,6beta-olide (RC00127)

Pathways
* Diterpenoid biosynthesis (map00904)
* Biosynthesis of secondary metabolites (map01110)

Enzymes
* momilactone-A synthase (EC 1.1.1.295)

Orthologs
* momilactone-A synthase (MAS, K13070)

Comment
* NADP+ (less effective, see R08917)

Cross-references
* RHEA: 25366
